Cefamandole nafate
KEGG compound C08102

[Properties]
  Formula: C19H17N6O6S2. Na
  Exact mass: 512.0549
  Mol weight: 512.50

[Comment]
  Same as: D00909

[Cross-references]
  CAS: 42540-40-9
  PubChem: 10302
  ChEBI: 3481
  NIKKAJI: J16.603K
